auxin-binding protein
KEGG ortholog K27415
Symbol: ABP

Pathways:
* Plant hormone signal transduction (map04075)

Genes in model organisms:
* Arabidopsis thaliana (thale cress): ABP1
* Oryza sativa japonica (Japanese rice): 4352396

Cross-references:
* GO: 0010011
* TC: 9.B.443.1.1

References:
* Friml J et al. ABP1-TMK auxin perception for global phosphorylation and auxin canalization. Nature 609:575-581 (2022) doi:10.1038/s41586-022-05187-x
